Withaferin A
KEGG compound C08841

## Properties
- Formula: C28H38O6
- Exact mass: 470.2668
- Mol weight: 470.60

## Classification
- Lipids > ST  Sterol lipids > ST01 Sterols > ST0116 Withanolides and derivatives
- Phytochemical compounds > Terpenoids > Steroids > Others

## Cross-references
- CAS: 5119-48-2
- PubChem: 11034
- ChEBI: 69120
- LIPIDMAPS: LMST01160017
- KNApSAcK: C00003676
- NIKKAJI: J8.811K
